# solute carrier family 5 (sodium/glucose cotransporter), member 9
KEGG ortholog K14389
Symbol: SLC5A9, SGLT4

[Functional classification]
  KEGG Orthology (KO) > Brite Hierarchies > Protein families: signaling and cellular processes > Transporters
  Transporters > Solute carrier family (SLC) > SLC5: Sodium glucose cotransporter

[Genes in model organisms]
  Homo sapiens (human): SLC5A9
  Mus musculus (house mouse): Slc5a9
  Rattus norvegicus (rat): Slc5a9
  Danio rerio (zebrafish): slc5a9

[Cross-references]
  GO: 0005362
  TC: 2.A.21.3

[References]
  Wright EM. Glucose transport families SLC5 and SLC50. Mol Aspects Med 34:183-96 (2013) doi:10.1016/j.mam.2012.11.002
